Caption: In purple are genes affected by splicing imbalances between basal-like tumours vs NBT, with no evidence of whole-gene differential expression.
Paper: Splicing imbalances in basal-like breast cancer underpin perturbation of cell surface and oncogenic pathways and are associated with patients’ survival. Filipe Gracio, et al. Sci Rep. 2017;7:40177. PMC5216415, F3
Pathway figure: Splicing imbalances in basal-like breast cancer underpin perturbation of cell surface and oncogenic pathways and are associated with patients’ survival
